MNXR171766: reaction in the MetaNetX namespace

Reaction: dGTP + dGMP = 2 dGDP
Mass and charge balanced.
Compounds:
- dGTP (MNXM344; chebi:61429), C10H12N5O13P3, charge -4, SMILES NC1=NC2=C(N=CN2[C@H]2C[C@H](O)[C@@H](COP(=O)([O-])OP(=O)([O-])OP(=O)([O-])[O-])O2)C(=O)N1
- dGMP (MNXM736654; chebi:57673), C10H12N5O7P, charge -2, SMILES NC1=NC2=C(N=CN2[C@H]2C[C@H](O)[C@@H](COP(=O)([O-])[O-])O2)C(=O)N1
- dGDP (MNXM436; chebi:58595), C10H12N5O10P2, charge -3, SMILES NC1=NC2=C(N=CN2[C@H]2C[C@H](O)[C@@H](COP(=O)([O-])OP(=O)([O-])[O-])O2)C(=O)N1

The same reaction in each source database:
- Rhea 62144: dGMP + dGTP = 2 dGDP
